Trichloroethylene (part 3 of 3)
Rattus norvegicus, Comparative Toxicogenomics Database, MeSH D014241

- Gtsf1, Guca2a, Habp4, Hacd1, Hapln1, Hcar1, Hecw2, Hells, Hes6, Hnrnpab, Hnrnpf, Hp, Hs3st6, Hsd11b2, Hspa12a, Hspb1, Htr6, Ier5, IF4, Ifih1, Ifnk, Ift20, Ift25, Ift70b, Igfbp5, Igfbpl1, Il1a, Il1rl1, Il5, Ilf2, Inca1, Ing1, Ino80e, Insrr, Ints12, Ipp, Irf2, Isoc2b, Itgb1bp1, Itgb2, Jpt2, Jrk, Jtb, Kank1, Kbtbd8, Kcnd3, Kcne2, Kcnip2, Kcnk2, Kif13b, Kif15, Kif1c, Kif22, Kirrel1, Klf2, Klf6, Klhl31, Klk1c6, Krt2, Krt26, Krt28, Krt33a, Krt40, Krt90, L3mbtl3, Lbr, Lcn9, Lcp2, Lgals3, Lin54, Litaf, Loxhd1, Lrp11, Lrp6, Lrrc10, Lrrc42, Lrrc69, Lsm8, Lypd1, Lyplal1, Lzts3, Mael, Maml3, Man2a2, Mat2b, Mbd2, Mbl1, Mbnl2, Mboat4, Mdfic, Me1, Med15, Met, Mettl5, Mfap3l, Mia2, Miga2, Mk1, Mks1, Mllt3, Mmd, Mmp21, Mobp, Mospd3, Mov10, Mpz, Mrc1, Mrgprb13, Mrpl51, Mrps10, Mrps9, Ms4a10, Msrb2, Mterf1, Mthfs, Mtrf1l, Muc20, Musk, Myl1, Mylip, Myo5b, Myocd, Nadsyn1, Nat8f5, Ncald, Ncam2, Ndel1, Ndfip1, Ndufs1, Ndufv3, Necap1, Nek11, Nfkbil1, Nhlh1, Nhlrc2, Ninj1, Nkg7, Nkiras1, Nln, Nme8, Nod2, Nostrin, Notch2, Npepps, Npm1, Npr1, Nrp2, Nsa2, Nsmce2, Nsun4 (PMID 27618143)
- Nt5c1a, Ntrk1, Nubp1, Nucks1, Nudt12, Nufip1, Nup153, Nupr1, Odad3, Odf2, Olah, Osbpl6, Ostc, P2ry13, P3h3, P4ha2, Pafah1b3, Pam16, Papola, Parl, Parp12, Pbk, Pbx4, Pced1b, Pcsk1, Pde1a, Pde4d, Pde4dip, Pde5a, Pea15, Pebp1, Peli1, Pelp1, Per3, Pgrmc2, Phactr1, Pik3r4, Pkn2, Pkp3, Plagl1, Plce1, Pmch, Pnck, Pnldc1, Poli, Polr2c, Polr3k, Popdc2, Pou2af1, Pou5f1, Ppm1a, Ppm1d, Ppm1k, Ppp1r11, Ppp1r27, Ppp1r7, Ppp2r5e, Prdx2, Prdx3, Prkag1, Prkch, Prl, Prm2, Prm3, Oprpn, Prpf19, Prr5, Prss54, Psap, Psmb8, Psmc5, Psmd11, Psmg1, Ptbp2, Pter, Pth2, Ptpmt1, Ptprk, Ptprq, Pvr, Pwwp3a, Pxmp2, Pyroxd1, R3hdml, Rab11fip4, Rab14, Rab15, Rab17, Rab22a, Rab30, Rab3ip, Rab5c, Rabgap1, Ramac, Ramp3, Rap1a, Rarg, Rasgrf2, Rbl2, Rbm43, Ren, Rere, Rgs16, Rgs4, Rhog, Rilp, Rims3, Rin2, Rnf10, Rnf112, Rnf114, Rnf126, Rnf145, Rnf5, Rnf6, Rngtt, Rock2, Rpa1, Rpap3, Rph3a, Rpl31, Rpl32, Rpl34, Rpl36a, Rprd1b, Rps20, Rps4x-ps13, Rps6kc1, Rraga, Rsrc1, RT1-Da, RT1-T18, Rtn2, Rtp4, Rwdd4, Rybp, S100a7a, Samd4a, Sat2, Sav1, Sbno1, Sc5d, Sccpdh, Scrg1, Sdha, Sdhc, Sdr16c5, Sec11c, Sel1l2, Selenbp1 (PMID 27618143)
- Sema3e, Serbp1, Setsip, Sgca, Sgms2, Sgsm1, Sh3glb1, Sh3glb2, Shbg, Shoc2, Siae, Slc10a7, Slc11a2, Slc16a11, Slc19a3, Slc1a6, Slc22a1, Slc22a14, Slc22a7, Slc2a4, Slc35a1, Slc35c2, Slc38a4, Slc5a2, Slc66a3, Slc7a5, Slc7a8, Slc8a1, Slco1a6, Smad5, Smad6, Smarca2, Smarce1, Smpd2, Smu1, Sncb, Snph, Snrnp70, Snrpb, Snrpf, Snx24, Snx30, Spa17, Spag1, Spag4, Spcs3, Spdef, Spetex2d, Spi1, Spink2, Spsb4, Srek1, Srp9, Srpk2, Ssh1, St7, St8sia6, Stap1, Stard13, Stx4, Stx5, Styxl1, Sult2b1, Sumo2, Susd3, Svs3a, Svs3b, Syncrip, Syngap1, Syt13, Syt2, Taar2, Taar6, Taar7a, Tada2a, Taf9b, Tagap, Tanc1, Taok3, Tas2r135, Tbc1d10c, Tbc1d23, Tbcc, Tbx15, Tbx19, Tcp1, Tent2, Tent4a, Tep1, Tex10, Tfdp2, Tfg, Tgm2, Tgm4, Thg1l, Thra, Tiprl, Tjp2, Tle2, Tlr12, Tlr5, Tm2d2, Tm4sf19, Tmbim6, Tmcc3, Tmem255b, Tmtc3, Tnfaip8, Tnfrsf12a, Tnfrsf21, Tnfrsf25, Tnmd, Top1, Tor1b, Trabd, Traf3ip3, Trim54, Trit1, Trmt10b, Trpc5, Tsc22d4, Tsga10, Ttc3, Ttk, Ttl, Tubal3, Tube1, Tvp23b, Txnl4b, Tysnd1, Ube2j1, Ube2l3, Ube2n, Ube2q2l, Ubtd1, Uchl3, Unc13a, Upf3a, Uqcrc2, Usp13, Uts2r, Vapb, Vav2, Vcam1, Vcsa2, Vezt, Vkorc1l1, Vldlr, Vom1r45, Vom1r92 (PMID 27618143)
- Vom2r41, Vom2r72, Vom2r73, Vpreb1b, Vps37b, Wasf1, Wdr12, Wdr35, Wdr5, Wfdc18, Wfdc3, Xpo1, Xpo4, Xrcc1, Xrcc5, Ybx1, Zbtb8a, Zdhhc14, Zdhhc18, Zfand6, Zfp148, Zfp180, Zfp202, Zfp219, Zfp358, Zfp367, Zfp37, Zfp451, Zfp61, Zfp709l1, Zfp9, Zfyve26, Zmynd11, Zfp507, Zfp512b, Zfp592, Zfp644, Zrsr2-ps1, Zup1, Zyx (PMID 27618143)

Trichloroethylene results in decreased methylation of gene:
- Abca1, Abcf2, Acap2, Acvr2a, Adamdec1, Adss2, Agl, Akt3, Alas2, Amy1, Angptl3, Anxa10, Arl6ip6, Arpc5, Atad2, Atg16l1, Bcl2l2, Bltp3b, Bmpr1b, Btbd7, Canx, Cbfb, Ccl9, Cenpk, Chn1, Clock, Cnep1r1, Csn2, Cts7, Ctsm, Cul3, Cyp2c7, Defb17, Defb18, Eea1, Efhc2, Elf1, Elf2, Eloc, Enam, Eqtn, Ermn, Etfdh, F13b, Fam76b, Fcrl2, Fkbp14, Fut8, Gabrg1, Gas2, Gja6, Gnpnat1, Gspt2, Gucy1a2, Hapln1, Hbb-b1, Hbe1, Hist1h2bg, Hmg20a, Hnrnpa2b1, Il36rn, Inpp5k, Kbtbd3, Kctd9, Glyatl2, Kera, Klrh1, Klrk1, Kpna5, Lilrb4, Lilrc2, Lrrc19, Ly49i4, Ly49i7, Ly49i9, Ly49s3, Ly49s6, Matr3, Mccc2, Mgat2, Mmp10, Morf4l1, Muc15, Mug2, Myct1, Naalad2, Ncr1, Odam, Omd, P22k15, Pcdha7, Pcdha9, Pcdhb4, Pcdhb5, Pcdhb9, Pign, Pip5k1b, Plrg1, Polk, Prl2a1, Prl2c1, Prl4a1, Prl8a3, Prl8a4, Prl8a7, Prl8a9, Prp15, Psgb1, Psma2, Psmd10, Ptcd3, Ptpn2, Ratnp-3b, Rbm41, Rgs18, Rpl28, Rpl39, Rps25, Rps4x, Rspo2, Scg3, Senp6, Serpinb7, Skint1, Slc2a2, Slc30a8, Slf1, Sorbs2, Sox17, Spink1, Sprr3, Spta1, Srpx2, Stxbp4, Sytl4, Tas2r114, Tas2r118, Tas2r119, Tas2r125, Tas2r13, Tas2r137, Tas2r140, Tax1bp1, Tesl, Thnsl1, Tmem184c, Tmigd1, Tnfrsf11b, Tnni3k, Tor1aip1 (PMID 27618143)
- Tpbpa, Emc2, Ugt2b35, Ugt2b15, Vom1r2, Vom1r3, Vom1r38, Vom1r4, Vom1r43, Vom1r46, Vom1r67, Vom1r71, Vom1r72, Vom1r75, Vom1r76, Vom1r82, Vom1r84, Vom1r86, Vom1r89, Vom2r11, Vom2r16, Vom2r22, Vom2r54, Vom2r7, Vom2r75, Vom2r8, Vom2r80, Xpnpep3, Xpo7, Yipf7, Zfp317 (PMID 27618143)

Trichloroethylene affects the expression of mRNA:
- Adgrg7, Chchd2, Dcp2, H3c1, Hist1h3b, Inpp5b, Kcnk6, Med22, Omd, Pfkfb4, Rps17l3, Tcim, Ubald1 (PMID 33387578)

Trichloroethylene results in increased expression of protein:
- Cyp2a1, Cyp2e1, Cyp4a1 (PMID 8620572)
- Il4, Tnf (PMID 18006135)
- Havcr1 (PMID 24923549)
- Sqstm1 (PMID 33636387)

Trichloroethylene results in decreased activity of protein:
- Alad (PMID 6710543)
- Mtr (PMID 24923549)

Trichloroethylene results in decreased expression of protein:
- Lamp1, Th (PMID 33636387)

Trichloroethylene results in increased activity of protein:
- Cyp2e1 (PMID 17710613)

Trichloroethylene results in decreased methylation of promoter:
- Hadhb (PMID 27618143)

Trichloroethylene metabolite results in decreased activity of protein:
- Mtr (PMID 24923549)

Trichloroethylene results in increased phosphorylation of protein:
- Rab10 (PMID 33636387)

Trichloroethylene results in increased methylation of promoter:
- Uhrf2 (PMID 27618143)

Interactions in context:
- [Benzene co-treated with methylmercury II co-treated with Trichloroethylene] results in decreased expression of ACVR1C mRNA (PMID 17905399)
- Phenobarbital affects the reaction [Trichloroethylene results in decreased activity of ALAD protein] (PMID 6710543)
- [Benzene co-treated with methylmercury II co-treated with Trichloroethylene] results in decreased expression of ANPEP mRNA (PMID 17905399)
- [Benzene co-treated with methylmercury II co-treated with Trichloroethylene] results in increased expression of ARHGAP18 mRNA (PMID 17905399)
- [Acetylcysteine co-treated with Trichloroethylene] results in increased expression of ATF4 mRNA (PMID 36396003)
- [Benzene co-treated with methylmercury II co-treated with Trichloroethylene] results in increased expression of ATF5 mRNA (PMID 17905399)
- [Benzene co-treated with methylmercury II co-treated with Trichloroethylene] results in increased expression of BCL2L1 mRNA (PMID 17905399)
- [Benzene co-treated with methylmercury II co-treated with Trichloroethylene] results in increased expression of BET1 mRNA (PMID 17905399)
- [Benzene co-treated with methylmercury II co-treated with Trichloroethylene] results in increased expression of BNIP3 mRNA (PMID 17905399)
- [Benzene co-treated with methylmercury II co-treated with Trichloroethylene] results in increased expression of CASP3 mRNA (PMID 17905399)
- [Benzene co-treated with methylmercury II co-treated with Trichloroethylene] results in increased expression of CCNG1 mRNA (PMID 17905399)
- [Benzene co-treated with methylmercury II co-treated with Trichloroethylene] results in increased expression of CD47 mRNA (PMID 17905399)
- [Benzene co-treated with methylmercury II co-treated with Trichloroethylene] results in decreased expression of CD63 mRNA (PMID 17905399)
- [Benzene co-treated with methylmercury II co-treated with Trichloroethylene] results in increased expression of CDK6 mRNA (PMID 17905399)
- [Benzene co-treated with methylmercury II co-treated with Trichloroethylene] results in increased expression of CHP1 mRNA (PMID 17905399)
- [Benzene co-treated with methylmercury II co-treated with Trichloroethylene] results in decreased expression of CITED2 mRNA (PMID 17905399)
- [Benzene co-treated with methylmercury II co-treated with Trichloroethylene] results in increased expression of COL1A1 mRNA (PMID 17905399)
- [Benzene co-treated with methylmercury II co-treated with Trichloroethylene] results in decreased expression of COL3A1 mRNA (PMID 17905399)
- [Benzene co-treated with methylmercury II co-treated with Trichloroethylene] results in increased expression of CSNK2A1 mRNA (PMID 17905399)
- CYP2C11 protein affects the reaction [Trichloroethylene results in increased metabolism of Toluene] (PMID 8620572)
- 1,2-dichloroethylene inhibits the reaction [CYP2E1 protein affects the metabolism of Trichloroethylene] (PMID 7871537)
- CYP2E1 protein affects the metabolism of Trichloroethylene (PMID 17710613, 7871537)
- CYP2E1 protein affects the reaction [Trichloroethylene results in increased metabolism of Toluene] (PMID 8620572)
- CYP2E1 protein results in increased metabolism of Trichloroethylene (PMID 1739413, 18249509, 8461037)
- [CYP2E1 protein results in increased metabolism of Trichloroethylene] which results in increased chemical synthesis of Chloral Hydrate (PMID 1739413)
- CYP2E1 protein results in increased susceptibility to Trichloroethylene (PMID 17433522)
- Trichloroethylene inhibits the reaction [Acetone results in increased activity of CYP2E1 protein] (PMID 9851676)
- [Benzene co-treated with methylmercury II co-treated with Trichloroethylene] results in decreased expression of DHCR24 mRNA (PMID 17905399)
- [Benzene co-treated with methylmercury II co-treated with Trichloroethylene] results in decreased expression of ECE1 mRNA (PMID 17905399)
- [Benzene co-treated with methylmercury II co-treated with Trichloroethylene] results in decreased expression of EGR1 mRNA (PMID 17905399)
- [Benzene co-treated with methylmercury II co-treated with Trichloroethylene] results in increased expression of FBXO3 mRNA (PMID 17905399)
- [Benzene co-treated with methylmercury II co-treated with Trichloroethylene] results in increased expression of ID2 mRNA (PMID 17905399)
- [Benzene co-treated with methylmercury II co-treated with Trichloroethylene] results in decreased expression of IGFBP3 mRNA (PMID 17905399)
- [Benzene co-treated with methylmercury II co-treated with Trichloroethylene] results in increased expression of IL13RA1 mRNA (PMID 17905399)
- Trichloroethylene results in increased activity of and results in increased phosphorylation of LRRK2 protein (PMID 33636387)
- [Benzene co-treated with methylmercury II co-treated with Trichloroethylene] results in decreased expression of LTBR mRNA (PMID 17905399)
- [Benzene co-treated with methylmercury II co-treated with Trichloroethylene] results in decreased expression of MAPKAPK2 mRNA (PMID 17905399)
- [Benzene co-treated with methylmercury II co-treated with Trichloroethylene] results in increased expression of MDM2 mRNA (PMID 17905399)
- [Benzene co-treated with methylmercury II co-treated with Trichloroethylene] results in decreased expression of MFGE8 mRNA (PMID 17905399)
- [Benzene co-treated with methylmercury II co-treated with Trichloroethylene] results in increased expression of MTPN mRNA (PMID 17905399)
- [Benzene co-treated with methylmercury II co-treated with Trichloroethylene] results in increased expression of NDUFS1 mRNA (PMID 17905399)
- [Benzene co-treated with methylmercury II co-treated with Trichloroethylene] results in decreased expression of NFKB1 mRNA (PMID 17905399)
- [Benzene co-treated with methylmercury II co-treated with Trichloroethylene] results in decreased expression of NHERF1 mRNA (PMID 17905399)
- [Benzene co-treated with methylmercury II co-treated with Trichloroethylene] results in decreased expression of NR2F6 mRNA (PMID 17905399)
- [Benzene co-treated with methylmercury II co-treated with Trichloroethylene] results in increased expression of PDCL3 mRNA (PMID 17905399)
- [Benzene co-treated with methylmercury II co-treated with Trichloroethylene] results in increased expression of PLD1 mRNA (PMID 17905399)
- [Benzene co-treated with methylmercury II co-treated with Trichloroethylene] results in increased expression of PLS3 mRNA (PMID 17905399)
- [Benzene co-treated with methylmercury II co-treated with Trichloroethylene] results in increased expression of PRLR mRNA (PMID 17905399)
- [Benzene co-treated with methylmercury II co-treated with Trichloroethylene] results in decreased expression of PROC mRNA (PMID 17905399)
- [Benzene co-treated with methylmercury II co-treated with Trichloroethylene] results in increased expression of PTEN mRNA (PMID 17905399)
- [Benzene co-treated with methylmercury II co-treated with Trichloroethylene] results in decreased expression of PTH1R mRNA (PMID 17905399)
- [Benzene co-treated with methylmercury II co-treated with Trichloroethylene] results in decreased expression of PTMS mRNA (PMID 17905399)
- [Benzene co-treated with methylmercury II co-treated with Trichloroethylene] results in decreased expression of PTPRF mRNA (PMID 17905399)
- [Benzene co-treated with methylmercury II co-treated with Trichloroethylene] results in increased expression of RAB9 mRNA (PMID 17905399)
- [Benzene co-treated with methylmercury II co-treated with Trichloroethylene] results in decreased expression of RHOB mRNA (PMID 17905399)
- [Benzene co-treated with methylmercury II co-treated with Trichloroethylene] results in increased expression of RTN4 mRNA (PMID 17905399)
- [Benzene co-treated with methylmercury II co-treated with Trichloroethylene] results in decreased expression of SLC16A1 mRNA (PMID 17905399)
- [Benzene co-treated with methylmercury II co-treated with Trichloroethylene] results in decreased expression of SLCO1A1 mRNA (PMID 17905399)
- Trichloroethylene results in increased expression of and results in increased phosphorylation of SNCA protein (PMID 33636387, 37669148)
- [Benzene co-treated with methylmercury II co-treated with Trichloroethylene] results in increased expression of SOS2 mRNA (PMID 17905399)
- [Benzene co-treated with methylmercury II co-treated with Trichloroethylene] results in decreased expression of SPARC mRNA (PMID 17905399)
- [Benzene co-treated with methylmercury II co-treated with Trichloroethylene] results in decreased expression of STOM mRNA (PMID 17905399)
- [Benzene co-treated with methylmercury II co-treated with Trichloroethylene] results in increased expression of SULT2A6 mRNA (PMID 17905399)
- [Benzene co-treated with methylmercury II co-treated with Trichloroethylene] results in decreased expression of TNFRSF1A mRNA (PMID 17905399)
- [Benzene co-treated with methylmercury II co-treated with Trichloroethylene] results in decreased expression of TXNIP mRNA (PMID 17905399)
- [Benzene co-treated with methylmercury II co-treated with Trichloroethylene] results in increased expression of YWHAQ mRNA (PMID 17905399)

Effects on cell and tissue processes:
- Trichloroethylene results in increased 5-aminolevulinate synthase activity, in Liver (PMID 6710543)
- Trichloroethylene results in increased 5-aminolevulinate synthase activity, in Blood (PMID 6710543)
- Trichloroethylene affects ADP metabolic process, in Amniotic Fluid (PMID 35301063)
- [Trichloroethylene affects ADP metabolic process] which results in decreased abundance of Adenosine Diphosphate, in Amniotic Fluid (PMID 35301063)
- Trichloroethylene affects arginine metabolic process, in Amniotic Fluid (PMID 35301063)
- [Trichloroethylene affects arginine metabolic process] which results in increased abundance of Arginine, in Amniotic Fluid (PMID 35301063)
- Trichloroethylene affects ATP metabolic process, in Amniotic Fluid (PMID 35301063)
- [Trichloroethylene affects ATP metabolic process] which results in decreased abundance of Adenosine Triphosphate, in Amniotic Fluid (PMID 35301063)
- Trichloroethylene affects cellular metabolic process, in Kidney Tubules, Proximal, Epithelial Cells (PMID 33387578)
- [Trichloroethylene affects cellular metabolic process] which results in decreased secretion of Cysteine, in Kidney Tubules, Proximal, Epithelial Cells (PMID 33387578)
- [Trichloroethylene affects cellular metabolic process] which results in decreased secretion of lauric acid, in Kidney Tubules, Proximal, Epithelial Cells (PMID 33387578)
- [Aminooxyacetic Acid analog co-treated with Trichloroethylene] results in decreased cysteine-S-conjugate beta-lyase activity, in Kidney (PMID 33599830)
- Trichloroethylene affects D-gluconate metabolic process, in Amniotic Fluid (PMID 35301063)
- [Trichloroethylene affects D-gluconate metabolic process] which results in decreased abundance of 6-phosphogluconic acid, in Amniotic Fluid (PMID 35301063)
- Trichloroethylene results in increased DNA modification, in Placenta (PMID 30468822)
- [Trichloroethylene results in increased DNA modification] which results in increased abundance of 5-hydroxymethylcytosine, in Placenta (PMID 30468822)
- [Trichloroethylene results in increased DNA modification] which results in increased abundance of 8-Hydroxy-2'-Deoxyguanosine, in Placenta (PMID 30468822)
- Trichloroethylene affects flavin adenine dinucleotide metabolic process, in Amniotic Fluid (PMID 35301063)
- [Trichloroethylene affects flavin adenine dinucleotide metabolic process] which results in decreased abundance of Flavin-Adenine Dinucleotide, in Amniotic Fluid (PMID 35301063)
- Trichloroethylene affects fructose 1,6-bisphosphate metabolic process, in Amniotic Fluid (PMID 35301063)
- [Trichloroethylene affects fructose 1,6-bisphosphate metabolic process] which results in decreased abundance of fructose-1,6-diphosphate, in Amniotic Fluid (PMID 35301063)
- Trichloroethylene affects GDP metabolic process, in Amniotic Fluid (PMID 35301063)
- [Trichloroethylene affects GDP metabolic process] which results in decreased abundance of Guanosine Diphosphate, in Amniotic Fluid (PMID 35301063)
- Trichloroethylene results in decreased gluconeogenesis, in Liver (PMID 4344008)
- Trichloroethylene results in increased glutathione transferase activity, in Placenta (PMID 30468822)
- Trichloroethylene affects GTP metabolic process, in Amniotic Fluid (PMID 35301063)
- [Trichloroethylene affects GTP metabolic process] which results in decreased abundance of Guanosine Triphosphate, in Amniotic Fluid (PMID 35301063)
- Trichloroethylene affects lipid catabolic process, in Substantia Nigra, Dopaminergic Neurons (PMID 33636387)
- [Trichloroethylene affects lipid catabolic process] which results in increased abundance of 4-hydroxy-2-nonenal, in Substantia Nigra, Dopaminergic Neurons (PMID 33636387)
- Trichloroethylene results in decreased locomotion involved in locomotory behavior (PMID 33636387)
- Trichloroethylene results in decreased motor behavior, in Brain (PMID 37669148)
- Trichloroethylene results in increased neuron death, in Substantia Nigra, Dopaminergic Neurons (PMID 33636387)
- Trichloroethylene affects phosphocreatine metabolic process, in Amniotic Fluid (PMID 35301063)
- [Trichloroethylene affects phosphocreatine metabolic process] which results in increased abundance of Phosphocreatine, in Amniotic Fluid (PMID 35301063)
- Trichloroethylene results in increased positive regulation of microglial cell activation, in Substantia Nigra, Microglia (PMID 37669148)
- Trichloroethylene results in increased positive regulation of neuron death, in Substantia Nigra, Dopaminergic Neurons (PMID 37669148)
- Trichloroethylene affects protein oxidation, in Substantia Nigra, Dopaminergic Neurons (PMID 33636387)
- [Trichloroethylene affects protein oxidation] which results in increased abundance of 3-nitrotyrosine, in Substantia Nigra, Dopaminergic Neurons (PMID 33636387)
- Trichloroethylene results in decreased walking behavior, in Brain (PMID 37669148)
